Organism: Homo sapiens
Source: DisGeNet, disease

Members (2):
- UGT1A1, UGT1A4

Category: Crigler Najjar syndrome, type 1